DLST
Organism: Homo sapiens
Identifier: P36957
Protein name: Dihydrolipoyllysine-residue succinyltransferase component of 2-oxoglutarate dehydrogenase complex, mitochondrial

Regulation collected from pathway and interaction resources:
PAK4 (Serine/threonine-protein kinase PAK 4) acts on DLST [HPRD, PhosphoPoint, SPIKE; PMID 16169070]
STAT6 (Signal transducer and activator of transcription 6) regulates transcription of DLST [PAZAR; PMID 21828071]
Binding partners, no direction known: ARIH2 [HPRD, SPIKE; PMID 16169070]; CCDC86 [HPRD, SPIKE; PMID 16169070, 17145710]; DLG5 [HPRD, SPIKE; PMID 16169070]; FLII [HPRD, SPIKE; PMID 16169070]; NAP1L1 [HPRD, SPIKE; PMID 16169070]; NDRG1 [HPRD, SPIKE; PMID 17220478, 17145710]; OGDH [HPRD, SPIKE; PMID 9727038, 16189514]; PFN2 [HPRD, SPIKE; PMID 16169070]; RUSC2 [HPRD, SPIKE; PMID 16169070]; SCFD1 [HPRD, SPIKE; PMID 16169070]; SIAH2 [BioGRID, HINT; PMID 30771432, 15466852]; TUBB4B [HPRD, SPIKE; PMID 16169070]; UMPS [HPRD, SPIKE; PMID 16169070]; ZBTB16 [HPRD, SPIKE; PMID 16169070]; ZHX1 [HPRD, SPIKE; PMID 16169070, 16713569]

Intercellular roles and location: intracellular